Automatic matches of the figure's words to Homo sapiens gene names (unchecked): HMOX2

Caption: Model for the regulation of cellular responses to oxidative stress by Cdc34 oxidation. In our model, certain oxidative stress conditions promote thiol oxidation of a specific ubiquitin pathway E2 enzyme, Cdc34, which inhibits ubiquitinylation of downstream substrates (Sub). This inhibition results in cellular responses to oxidative stress, including, for example, a delay in cell cycle progression. In the model, reduced glutathione is coupled to Uba1 and Cdc34 oxidation via a negative feedback loop that reverses their oxidation, restoring normal regulation of downstream substrates when redox conditions have improved.
Paper: Oxidative Stress Responses Involve Oxidation of a Conserved Ubiquitin Pathway Enzyme. Kathryn S. Doris, et al. Mol Cell Biol. 2012 Nov;32(21):4472-4481. PMC3486136, F8
Pathway figure: Model for the regulation of cellular responses to oxidative stress by Cdc34 oxidation
